BTG1
Type: protein
Organism: Homo sapiens
Identifier: P62324
Protein name: Protein BTG1

Curated causal relations that act on it:
- AR (Androgen receptor) represses the expression of BTG1 by transcriptional regulation (indirect).
  Evidence (PMID 16281084; Homo sapiens): After AR antagonist flutamide treatment, three hundred and twenty-six genes (3.93%) expressed differentially, 97 down-regulated and 219 up-regulated. Among them, eight up-regulated genes might be cell cycle-related, namely CDC10, NRAS, BTG1, Wee1, CLK3, DKFZP564A122, CDKN1A and BTG2. The CDKN1A and BTG1 gene mRNA expression was confirmed to be higher in the experimental group by RT-PCR, while p53 mRNA expression had no significant changes.